Organism: Helix pomatia
Source: iPTMnet
Note: the organism is that of the substrates

Substrates (phosphorylation sites) (1):
- SYN: S9 (UniProt); PMID 17726061

Enzyme: CaMK1
